Caption: a, During vascular development blood flow acts on EC forming DA to promote glucose utilization through the oxidative branch of PPP (oxidative PPP: oxPPP). PPP metabolism produces R5P which is important for EC viability and elastin synthesis. Elastin is then deposited into ECM and drives vMC recruitment and/or differentiation around the DA of developing animals. In oxPPP blockade conditions, this mechanism is impaired leading to a vascular phenotype characterized by a “naked” and immature DA.
Paper: Oxidative Pentose Phosphate Pathway Controls Vascular Mural Cell Coverage by Regulating Extracellular Matrix Composition. Nicola Facchinello, et al. Nat Metab. ;4(1):123-140. PMC7612297, F8
Pathway figure: OxPPP function in EC
